Organism: Drosophila melanogaster
Source: FlyPhoneDB2

Ligand -> receptor pairs (+ joins subunits):
1. Pvf1 -> Pvr (high rank; annotation)
2. Pvf2 -> Pvr (high rank; annotation)
3. Pvf3 -> Pvr (high rank; annotation)

Ligand-side genes: Pvf1; Pvf2; Pvf3
Receptor genes: Pvr

Signalling family: PVR RTK signaling pathway